pendimethalin
Rattus norvegicus, Comparative Toxicogenomics Database, MeSH C030856

Pendimethalin results in increased expression of mRNA:
- Bax, Casp3, Ifng, Tnf (PMID 30459330)
- Esr2 (PMID 19897005)

Pendimethalin results in decreased expression of mRNA:
- Ar, Igf1 (PMID 19897005)
- Bcl2 (PMID 30459330)

Pendimethalin results in increased expression of protein:
- Bax, Fasn, Tnf (PMID 34738321)

Pendimethalin results in decreased activity of protein:
- Cat (PMID 30459330)

Pendimethalin results in decreased expression of protein:
- Cat (PMID 34738321)

Pendimethalin results in increased activity of protein:
- Gpt (PMID 34738321)

Effects on cell and tissue processes:
- pendimethalin results in increased alkaline phosphatase activity, in Serum (PMID 34738321)
- pendimethalin results in increased apoptotic chromosome condensation, in Liver (PMID 30459330)
- pendimethalin results in increased DNA catabolic process, endonucleolytic, in Erythrocytes (PMID 34738321)
- pendimethalin results in decreased glutathione derivative biosynthetic process, in Liver (PMID 30459330)
- pendimethalin results in decreased glutathione derivative biosynthetic process, in Kidney (PMID 30459330)
- pendimethalin results in increased glutathione metabolic process, in Liver (PMID 30459330)
- pendimethalin results in increased glutathione metabolic process, in Kidney (PMID 30459330)
- [pendimethalin results in increased glutathione metabolic process] which results in decreased abundance of Glutathione, in Liver (PMID 30459330)
- [pendimethalin results in increased glutathione metabolic process] which results in decreased abundance of Glutathione, in Kidney (PMID 30459330)
- pendimethalin results in increased L-aspartate:2-oxoglutarate aminotransferase activity, in Serum (PMID 34738321)
- pendimethalin affects lipid oxidation, in Liver (PMID 34738321)
- pendimethalin affects lipid oxidation, in Erythrocytes (PMID 34738321)
- [pendimethalin affects lipid oxidation] which results in increased abundance of Malondialdehyde, in Liver (PMID 34738321)
- [pendimethalin affects lipid oxidation] which results in increased abundance of Malondialdehyde, in Erythrocytes (PMID 34738321)
- pendimethalin results in increased lipid oxidation, in Liver (PMID 30459330)
- pendimethalin results in increased lipid oxidation, in Kidney (PMID 30459330)
- [pendimethalin results in increased lipid oxidation] which results in increased abundance of Thiobarbituric Acid Reactive Substances, in Liver (PMID 30459330)
- [pendimethalin results in increased lipid oxidation] which results in increased abundance of Thiobarbituric Acid Reactive Substances, in Kidney (PMID 30459330)
- pendimethalin results in increased negative regulation of superoxide dismutase activity, in Liver (PMID 30459330)
- pendimethalin results in increased negative regulation of superoxide dismutase activity, in Kidney (PMID 30459330)
- pendimethalin results in increased positive regulation of apoptotic process, in Liver (PMID 30459330)
- pendimethalin results in increased positive regulation of cell activation, in Liver, Kupffer Cells (PMID 30459330)
- pendimethalin results in increased positive regulation of cellular extravasation, in Liver, Leukocytes (PMID 30459330)
- pendimethalin inhibits the reaction [Triiodothyronine results in increased positive regulation of DNA-binding transcription factor activity], in Pituitary Gland, Cell Line, Tumor (PMID 28973306)
- pendimethalin results in increased positive regulation of necrotic cell death, in Liver (PMID 30459330)
- pendimethalin results in increased positive regulation of necrotic cell death, in Kidney (PMID 30459330)
- pendimethalin results in increased protein oxidation, in Liver (PMID 30459330)
- pendimethalin results in increased protein oxidation, in Kidney (PMID 30459330)
